Bioinformatics analysis and experimental verification of Notch signalling pathway-related miRNA–mRNA subnetwork in extracellular vesicles during Echinococcus granulosus encystation
Bioinformatics analysis and experimental verification of Notch signalling pathway-related miRNA–mRNA subnetwork in extracellular vesicles during Echinococcus granulosus encystation. Jian Gao, et al. Parasit Vectors. 2022;15:272. PMC9338502, F3

Interactions among miRNA and mRNA in the Notch signalling pathway. a Notch signalling pathway. Red box: genes upregulated in MCs compared to PSCs; green box: genes downregulated in MCs compared to PSCs; PSCs, protoscoleces; MCs, microcysts. b The miRNA–mRNA subnetwork related to Notch signalling pathway. Circle: target mRNA; diamond: miRNA; red: upregulation of expression; green: downregulation of expression; the larger the graph area, the more genes associated with this gene

Candidate Homo sapiens genes, from OCR of the figure and alias matching: NUMB, NCSTN, HES1, HES5, HEY
